Zyxin and LPP localize to apical epithelial cell-cell junctions in Xenopus.
GO-CAM causal activity model. Organism: Xenopus laevis.
Gene products: lpp.L, plekha7.L, zyx.L

Other statements:
- lpp.L (located in cell-cell junction) [PMID 42746310]
- plekha7.L (located in cell-cell junction) [PMID 42746310]
- zyx.L (located in cell-cell junction) [PMID 42746310]